# DNA replication factor C complex, CHTF18 variant
Organism: Homo sapiens
Complex Portal accession: CPX-26356
Also called: RLC, RFC-like complex; C16orf41 - replication factor C-like complex; CTF18-RFC-like complex; CHTF18-RFC, Alternative proliferating cell nuclear antigen (PCNA) clamp-loading complex
Assembly: Heteroheptamer

DNA-dependent ATPase clamp-loader complex specific for leading strand DNA synthesis but also establishing cohesion between sister chromatids. Binds the leading strand DNA POLE (Q07864) which stimulates the complex to load DNA polymerase processivity factor PCNA (P12004, CPX-538) onto primed and gapped leading strand DNA in an ATP-dependent manner. CTF18-RFC has a lower PCNA loading activity than the canonical RFC complex (CPX-415).

Properties: RFC consists of five subunits in a spiral arrangement, each subunit being AAA+ family proteins, and the complex contains four ATP sites located at subunit interfaces. A cavity exists in the center of this protein spiral that accommodates double-stranded DNA. Conserved polar and positively charged residues line the cavity and interact with DNA. There is a gap between two subunits, RFC1 and RFC5, which may provide an exit path for single-stranded DNA from the central cavity however the highly CTF18 subunit has a beta-hairpin motif that reaches across RFC2 to interact with RFC5, thereby stabilizing the complex.. Loads PCNA onto the 3' end of a primer-template junctions. CHTF18-RFC's low loading activity is thought to be conferred by the high mobility of the ATPase module and the collar domain of CHTF18. However, DCC1 and CTF8 are thought to enable the loader to interact with POLE, increasing the local concentration of CHTF18-RFC at sites of leading strand synthesis.

Gene Ontology: chromatin binding (GO:0003682); nucleus (GO:0005634); DNA replication (GO:0006260); Ctf18 RFC-like complex (GO:0031390); ATP hydrolysis activity (GO:0016887)

Components:
1. CHTF8 (Chromosome transmission fidelity protein 8 homolog, UniProt P0CG13), 1 copy
2. RFC4 (Replication factor C subunit 4, UniProt P35249), 1 copy
3. RFC2 (Replication factor C subunit 2, UniProt P35250), 1 copy
4. RFC5 (Replication factor C subunit 5, UniProt P40937), 1 copy
5. RFC3 (Replication factor C subunit 3, UniProt P40938), 1 copy
6. CHTF18 (Chromosome transmission fidelity protein 18 homolog, UniProt Q8WVB6), 1 copy
7. DSCC1 (Sister chromatid cohesion protein DCC1, UniProt Q9BVC3), 1 copy

Reactome: R-HSA-9668901
PDB structures: 8UNJ
EMDB maps: EMD-42406
hu.MAP: huMAP3_00015.1
Evidence: biological system reconstruction evidence based on inference from background scientific knowledge used in manual assertion (ECO:0005547)
References: PMID 31160570, PMID 12930902, PMID 28199690, PMID 38669181